Glycan: (Gal)1 (GalNAc)1 (Glc)1 (Cer)1
KEGG glycan G02027

## Properties
- Mass: 527.5 (Cer)
- Composition: (Gal)1 (GalNAc)1 (Glc)1 (Cer)1

## Comment
- Same as: C19866

## Cross-references
- CCSD
- GlyTouCan: G64943CI
- JCGGDB: JCGG-STR022932
- LipidBank: GSG1201
